Proposed cascade of the mechanisms involved in PAF production by extracellular EGF in ovarian cancer cells
Epidermal growth factor induces platelet-activating factor production through receptors transactivation and cytosolic phospholipase A2 in ovarian cancer cells. Yi Yu, et al. J Ovarian Res. 2014;7:39-39. PMC4005630, F6

Proposed cascade of the mechanisms involved in PAF production by extracellular EGF in ovarian cancer cells. Extracellular EGF binds to the EGF-receptor (EGFR) and transactivates the PAFR. Activation of EGFR and PAFR stimulates the phosphorylation of Akt and ERK. Only the ERK pathway induces the phosphorylation of cPLA2, the latter increases the production of PAF.

Candidate Mus musculus genes, from OCR of the figure and alias matching: Egf, Egfr, Paf
